The sequential degrading of fatty acyl CoA molecules, as occurs in the Beta-oxidation pathway, within the mitochondria
Interaction among Skeletal Muscle Metabolic Energy Systems during Intense Exercise. Julien S. Baker, et al. J Nutr Metab. 2010;2010:905612. PMC3005844, F14

The sequential degrading of fatty acyl CoA molecules, as occurs in the β-oxidation pathway, within the mitochondria.
